RPS29P16 (Homo sapiens): relations recorded in Comparative Toxicogenomics Database

RPS29P16 is affected by chloropicrin [PMID 26352163]; temozolomide [PMID 31758290].